Pyrroloquinoline quinone biosynthesis in Methylobacillus flagellatus (strain ATCC 51484 / DSM 6875 / VKM B-1610 / KT)

Class: Cofactor biosynthesis

Member: Coenzyme PQQ synthesis protein B, gene pqqB (Mfla_1683), UniProt Q1H0N6
  Function: May be involved in the transport of PQQ or its precursor to the periplasm.
  Evidence for the pathway: by sequence model
